MNXR153816: Transport of 15(S)-HPETE, Active Transport

Reaction: H(+) (MNXM1) [side 1] + ADP (MNXM40333) [side 1] + (15S)-hydroperoxy-(5Z,8Z,11Z,13E)-eicosatetraenoate (MNXM730447) [side 2] + phosphate (MNXM9) [side 1] = ATP (MNXM3) [side 1] + (15S)-hydroperoxy-(5Z,8Z,11Z,13E)-eicosatetraenoate (MNXM730447) [side 1] + H2O (WATER) [side 1]
Mass and charge balanced. Transport between compartments.
Compounds:
- H(+) (MNXM1; mnx:PROTON), H, charge 1, SMILES [H+]
- ADP (MNXM40333; chebi:456216), C10H12N5O10P2, charge -3, SMILES NC1=NC=NC2=C1N=CN2[C@@H]1O[C@H](COP(=O)([O-])OP(=O)([O-])[O-])[C@@H](O)[C@H]1O
- (15S)-hydroperoxy-(5Z,8Z,11Z,13E)-eicosatetraenoate (MNXM730447; chebi:57446), C20H31O4, charge -1, SMILES CCCCC[C@@H](/C=C/C=C\C/C=C\C/C=C\CCCC(=O)[O-])OO
- phosphate (MNXM9; chebi:43474), HO4P, charge -2, SMILES [H]OP(=O)([O-])[O-]
- ATP (MNXM3; chebi:30616), C10H12N5O13P3, charge -4, SMILES NC1=NC=NC2=C1N=CN2[C@@H]1O[C@H](COP(=O)([O-])OP(=O)([O-])OP(=O)([O-])[O-])[C@@H](O)[C@H]1O
- H2O (WATER; mnx:WATER), H2O, charge 0, SMILES [H]O[H]

The same reaction in each source database:
- BiGG 15HPETATP (Transport of 15(S)-HPETE, Active Transport): ADP C10H12N5O10P2 [cytosol] + H+ [cytosol] + Phosphate [cytosol] + 15-Hydroperoxyeicosatetraenoic acid [extracellular] = ATP C10H12N5O13P3 [cytosol] + H2O H2O [cytosol] + 15-Hydroperoxyeicosatetraenoic acid [cytosol]
- VMH 15HPETATP: Water [cytosol] + ATP [cytosol] + 15(S)-HPETE(1-) [cytosol] => h [cytosol] + ADP [cytosol] + hydrogenphosphate [cytosol] + 15(S)-HPETE(1-) [extracellular]
